ethyl 5-amino-6,7,8,9-tetrahydro-2-methyl-4-phenylbenzo(1,8)naphthyridine-3-carboxylate
Bos taurus, Comparative Toxicogenomics Database, MeSH C492670

Ethyl 5-amino-6,7,8,9-tetrahydro-2-methyl-4-phenylbenzo(1,8)naphthyridine-3-carboxylate results in increased expression of protein:
- BCL2 (PMID 15111641)

Effects on cell and tissue processes:
- ethyl 5-amino-6,7,8,9-tetrahydro-2-methyl-4-phenylbenzo(1,8)naphthyridine-3-carboxylate results in increased calcium-mediated signaling, in Adrenal Medulla, Chromaffin Cells, Cells, Cultured (PMID 15111641)
- Cycloheximide inhibits the reaction [ethyl 5-amino-6,7,8,9-tetrahydro-2-methyl-4-phenylbenzo(1,8)naphthyridine-3-carboxylate inhibits the reaction [Veratridine results in increased cell death]], in Adrenal Medulla, Chromaffin Cells, Cells, Cultured (PMID 15111641)
- ethyl 2-amino-6-bromo-4-(1-cyano-2-ethoxy-2-oxoethyl)-4H-chromene-3-carboxylate inhibits the reaction [ethyl 5-amino-6,7,8,9-tetrahydro-2-methyl-4-phenylbenzo(1,8)naphthyridine-3-carboxylate inhibits the reaction [Veratridine results in increased cell death]], in Adrenal Medulla, Chromaffin Cells, Cells, Cultured (PMID 15111641)
- ethyl 5-amino-6,7,8,9-tetrahydro-2-methyl-4-phenylbenzo(1,8)naphthyridine-3-carboxylate inhibits the reaction [Hydrogen Peroxide results in increased cell death], in Adrenal Medulla, Chromaffin Cells, Cells, Cultured (PMID 15111641)
- ethyl 5-amino-6,7,8,9-tetrahydro-2-methyl-4-phenylbenzo(1,8)naphthyridine-3-carboxylate inhibits the reaction [Thapsigargin results in increased cell death], in Adrenal Medulla, Chromaffin Cells, Cells, Cultured (PMID 15111641)
- ethyl 5-amino-6,7,8,9-tetrahydro-2-methyl-4-phenylbenzo(1,8)naphthyridine-3-carboxylate inhibits the reaction [Veratridine results in increased cell death], in Adrenal Medulla, Chromaffin Cells, Cells, Cultured (PMID 15111641)
